Acetyl-CoA biosynthesis in Clostridium botulinum (strain 657 / Type Ba4)

Class: Metabolic intermediate biosynthesis

Sub-pathway: acetyl-CoA from acetate
Step 1 of 2: Acetate kinase, gene ackA (CLJ_B2684), UniProt C3L0F7, EC 2.7.2.1
  acetate + ATP = acetyl phosphate + ADP [RHEA:11352]
  Cofactors: Mg(2+), Mn(2+)
  Location: Cytoplasm
  Evidence for the pathway: by sequence model
